Organism: Ovis aries
Source: miRTarBase
Content: experimentally tested microRNA to target interactions; genes are those of the organism named

Repressed targets with strong evidence (1):
- HOXC9 (homeobox C9): Luciferase reporter assay, Western blotting, qRT-PCR (site GAGTTAGTICTACCCAGCGA); PMID 35231067

microRNA: oar-miR-379-5p
